# NrtR regulon

Organism: Rhizobium etli CFN 42
Source: RegPrecise 3
Regulator type: Transcription factor
Regulation mode: repressor
Size: 3 genes in 2 operons
Method: comparative genomics reconstruction; positions are relative to the first gene's start codon

Regulated operons:
- nrtX-nrtY. Sites: TTAGTGTAAATCTTCAACTAA at -103 (score 5.9); TTAGTTGACATTTCTCACTAA at -81 (score 5.7). Genes: nrtX (RHE_PF00026): NrtR-regulated hypothetical OrfX, Band 7 protein domain; nrtY (RHE_PF00025): NrtR-regulated hypothetical OrfY, PpnK-type ATP-NAD kinase domain.
- nrtR. Sites: TTAGTGAGAAATGTCAACTAA at -68 (score 5.7); TTAGTTGAAGATTTACACTAA at -46 (score 5.9). Genes: nrtR (RHE_PF00027): Nudix-related transcriptional regulator NrtR.

Biological process: NAD biosynthesis
Effector: Adenosine diphosphate ribose
Regulator family: NrtR
Regulator locus tag: RHE_PF00027
Regulog: NrtR - Rhizobiales
